Operon: ydcK
Organism: Escherichia coli K-12 MG1655
Source: RegulonDB 14.5
Location: 1499469-1500449, reverse strand
Promoter sequences: the transcription start is the capital letter

Genes in order:
1. ydcK (b1428): putative acyltransferase YdcK

Transcription units:
- ydcK; activated by ppGpp; repressed by GlaR. Weak evidence.
